# L-Asparagine
Organism: Homo sapiens

Receptors in cell-cell communication lists:
SLC1A5 (Neutral amino acid transporter B(0)): listed by MEBOCOST; metabolite transporter; PMID 33420487
SLC43A1 (Large neutral amino acids transporter small subunit 3): listed by MEBOCOST; metabolite transporter